Candidate Homo sapiens genes, from OCR of the figure and alias matching: NF2, MOB2, RHOA, MST1, SAV1

Caption: The Hippo signalling pathway: key components and regulatory mechanisms. The Hippo pathway is highly conserved in Drosophila and in mammals, for example, mammalian sterile‐20‐like kinase (Mst) is the orthologue of Hippo, as listed in the diagram for comparison (right). The effector of the Hippo pathway is yes‐activated protein (YAP) and its paralogue transcriptional coactivator with PDZ‐binding motif (TAZ). As transcription co‐activator or co‐repressor, nuclear YAP/TAZ interacts with numerous transcriptional and epigenetic factors (indicated as “×”) controlling expression of target genes to promote cell proliferation and survival. A number of factors have been shown to regulate Mst1/Lats (large tumour suppressor homologue) kinase cascade through complex signalling mechanisms currently only partially understood (left, ➜, activation; ⊣ inhibition). Mst1/2 and Lats1/2 mediates YAP/TAZ phosphorylation/inactivation. This leads to cytoplasm retention of YAP/TAZ after binding with 14‐3‐3 or proteosomic degradation. ECM: extracellular matrix; MOB1/2: Mps one binder kinase activator like 1/2; mTORC: mammalian target of rapamycin complex; NF2: neurofibromin 2 (also known as merlin); PCMT1: protein‐L‐isoaspartate(D‐aspartate) O‐methyltransferase; PHLPP: PH domain and leucine rich repeat protein phosphatase; RAP2: Ras‐related GTPase; RASSF: Ras association domain‐containing proteins; RhoA: a small GTPase; Sav1: salvador homologue 1; TAOK: Tao kinase; TEADs: tea domain family members; β‐ or α‐AR: β‐ or α‐adrenoceptor
Paper: β‐Adrenoceptor activation affects galectin‐3 as a biomarker and therapeutic target in heart disease. Xiao‐Jun Du, et al. Br J Pharmacol. 2019 Jul;176(14):2449-2464. PMC6592856, F3
Pathway figure: Hippo signalling pathway: key components and regulatory mechanisms
